# Tyrosine metabolism (ec00350)

Organism: Escherichia coli K-12 MG1655
Source: ECMDB

## Proteins
4,5-DOPA dioxygenase extradiol (ygiD, b3039, P24197); Alcohol dehydrogenase, propanol-preferring (adhP, b1478, P39451); Aldehyde dehydrogenase-like protein yneI (yneI, b1525, P76149); Aldehyde-alcohol dehydrogenase (adhE, b1241, P0A9Q7); Aromatic-amino-acid aminotransferase (tyrB, b4054, P04693); Aspartate aminotransferase (aspC, b0928, P00509); Histidinol-phosphate aminotransferase (hisC, b2021, P06986); Primary amine oxidase (tynA, b1386, P46883); Succinate-semialdehyde dehydrogenase [NADP+] (gabD, b2661, P25526); predicted Fe-containing alcohol dehydrogenase, Pfam00465 family (yiaY, b3589, P37686)

## Metabolites
3,4-Dihydroxy-L-phenylalanine; 3,4-Dihydroxyphenylacetaldehyde; 3,4-Dihydroxyphenylglycol; 4-(L-Alanin-3-yl)-2-hydroxy-cis,cis-muconate 6-semialdehyde; 4-Hydroxyphenylacetaldehyde; 4-Hydroxyphenylpyruvic acid; Acetoacetic acid; Aldehyde; Ammonia; Aromatic amino acid; Aromatic oxo acid; Dopamine; Fumaric acid; Histidinol phosphate; Hydrogen ion; Hydrogen peroxide; Hydroquinone; Imidazole acetol-phosphate; Ketone; L-Aspartic acid; L-Glutamate; L-Tyrosine; NAD; NADH; NADP; NADPH; Oxalacetic acid; Oxygen; Pyruvic acid; Secondary alcohol; Succinic acid; Succinic acid semialdehyde; Tyramine; Water; alpha-Ketoglutarate